Pyridoxal kinase (gene PDXK, UniProt Q0II59, BMDBP01200)

Organism: Bos taurus
Type: enzyme
EC: 2.7.1.35
General function: Coenzyme transport and metabolism
Specific function: Required for synthesis of pyridoxal-5-phosphate from vitamin B6.

Pathways:
Vitamin B6 Metabolism (SMP0087240)

Associated metabolites:
Magnesium; ADP